# WNK3
Organism: Homo sapiens
Identifier: Q9BYP7
Protein name: Serine/threonine-protein kinase WNK3

Regulation collected from pathway and interaction resources:
- CUL3+RBX1+SKP1 complex inhibits WNK3 [SIGNOR; PMID 23838290]
- KLHL2 (Kelch-like protein 2) inhibits WNK3 [ELM, SIGNOR; PMID 23838290]
- WNK3 (Serine/threonine-protein kinase WNK3) acts on WNK3 [HINT, iPTMnet; PMID 36712947]
- HIF1A (Hypoxia-inducible factor 1-alpha) regulates transcription of WNK3 [HTRIdb, JASPAR, PAZAR, DoRothEA confidence C; PMID 19828020]
- Binding partners, no direction known: CASP3 [Lit-BM-17, SPIKE; PMID 16501604, 17145710]; KLHL3 [ELM, HINT; PMID 23838290, 35179207]

Intercellular roles and location: extracellular, intracellular, receptor, tight junction